RAD50
Organism: Homo sapiens

Complexes listed under this subunit:
- RAD50 x2 [PDB; PDB:5gox]
- Rap1 complex: TERF1, TERF2, RAD50, ACD, TINF2, POT1, TERF2IP [CORUM, Compleat; PMID 15316005]